Protoheme biosynthesis in Salmonella newport (strain SL254)

Class: Porphyrin-containing compound metabolism

Sub-pathway: protoheme from protoporphyrin-IX
Step 1 of 1: Ferrochelatase, gene hemH (SNSL254_A0541), UniProt B4SWY3, EC 4.98.1.1
  heme b + 2 H(+) = protoporphyrin IX + Fe(2+) [RHEA:22584]
  Location: Cytoplasm
  Function: Catalyzes the ferrous insertion into protoporphyrin IX.
  Evidence for the pathway: by sequence model
